Data on one enzyme class from the literature (BRENDA) (part 4 of 5)
Reaction: Release of an N-terminal amino acid, preferentially leucine, but not glutamic or aspartic acids.
Reaction and mechanism in Geobacillus stearothermophilus: Release of an N-terminal amino acid, preferentially leucine, but not glutamic or aspartic acids. (residues His345 and His378 play an important role in catalysis) [Hwang 2005]
Substrates and products in Geobacillus stearothermophilus: L-Leu-4-nitroanilide + H2O -> L-Leu + 4-nitroaniline [Hwang 2005, Hua 2005, Lin 2008]; L-leucyl-4-nitroanilide + H2O -> L-leucine + 4-nitroaniline [Huang 2010]
Metals and ions in Geobacillus stearothermophilus: Co2+ (activates) [Huang 2010]
KM in Geobacillus stearothermophilus: 0.9 mM for L-Leu-4-nitroanilide (60°C, recombinant wild-type enzyme) [Hwang 2005]; 1.2 mM for L-Leu-4-nitroanilide (60°C, recombinant mutant H191L) [Hwang 2005]; 4.4 mM for L-Leu-4-nitroanilide (60°C, recombinant mutant H227L) [Hwang 2005]; kinetics of raw starch-binding by the chimeric mutant enzyme [Hua 2005]; 0.95 mM for L-Leu-4-nitroanilide (wild type enzyme, in 25 mM Tris-HCl buffer, pH 8.0, at 60°C) [Lin 2008]; 2.12 mM for L-Leu-4-nitroanilide (mutant enzyme Y352D, in 25 mM Tris-HCl buffer, pH 8.0, at 60°C) [Lin 2008]; 2.83 mM for L-Leu-4-nitroanilide (mutant enzyme Y352L, in 25 mM Tris-HCl buffer, pH 8.0, at 60°C) [Lin 2008]; 3.05 mM for L-Leu-4-nitroanilide (mutant enzyme D380N, in 25 mM Tris-HCl buffer, pH 8.0, at 60°C) [Lin 2008]; 3.39 mM for L-Leu-4-nitroanilide (mutant enzyme D380E, in 25 mM Tris-HCl buffer, pH 8.0, at 60°C) [Lin 2008]; 3.41 mM for L-Leu-4-nitroanilide (mutant enzyme D380V, in 25 mM Tris-HCl buffer, pH 8.0, at 60°C) [Lin 2008]
kcat in Geobacillus stearothermophilus: 0.29 s-1 for L-Leu-4-nitroanilide (60°C, recombinant wild-type enzyme) [Hwang 2005]; 0.46 s-1 for L-Leu-4-nitroanilide (60°C, recombinant mutant H191L) [Hwang 2005]; 0.86 s-1 for L-Leu-4-nitroanilide (60°C, recombinant mutant H227L) [Hwang 2005]; 0.035 s-1 for L-Leu-4-nitroanilide (mutant enzyme D380E, in 25 mM Tris-HCl buffer, pH 8.0, at 60°C) [Lin 2008]; 0.048 s-1 for L-Leu-4-nitroanilide (mutant enzyme D380V, in 25 mM Tris-HCl buffer, pH 8.0, at 60°C) [Lin 2008]; 0.113 s-1 for L-Leu-4-nitroanilide (mutant enzyme Y352L, in 25 mM Tris-HCl buffer, pH 8.0, at 60°C) [Lin 2008]; 0.135 s-1 for L-Leu-4-nitroanilide (mutant enzyme D380N, in 25 mM Tris-HCl buffer, pH 8.0, at 60°C) [Lin 2008]; 0.153 s-1 for L-Leu-4-nitroanilide (mutant enzyme Y352D, in 25 mM Tris-HCl buffer, pH 8.0, at 60°C) [Lin 2008]; 0.303 s-1 for L-Leu-4-nitroanilide (wild type enzyme, in 25 mM Tris-HCl buffer, pH 8.0, at 60°C) [Lin 2008]
Specific activity in Geobacillus stearothermophilus: 60.8 µmol/min/mg (purified recombinant mutant H227L) [Hwang 2005]; 91.3 µmol/min/mg (purified recombinant mutant H191L) [Hwang 2005]; 133.4 µmol/min/mg (purified recombinant wild-type enzyme) [Hwang 2005]; 466.7 µmol/min/mg (purified recombinant enzyme) [Hua 2005]; 13.8 µmol/min/mg (mutant enzyme D380E, at 60°C, using L-Leu-4-nitroanilide as substrate) [Lin 2008]; 15.1 µmol/min/mg (mutant enzyme D380V, at 60°C, using L-Leu-4-nitroanilide as substrate) [Lin 2008]; 34.5 µmol/min/mg (mutant enzyme Y532L, at 60°C, using L-Leu-4-nitroanilide as substrate) [Lin 2008]; 55.3 µmol/min/mg (mutant enzyme D380N, at 60°C, using L-Leu-4-nitroanilide as substrate) [Lin 2008]; 104.9 µmol/min/mg (mutant enzyme Y532D, at 60°C, using L-Leu-4-nitroanilide as substrate) [Lin 2008]; 572.5 µmol/min/mg (wild type enzyme, at 60°C, using L-Leu-4-nitroanilide as substrate) [Lin 2008]; activities of free and immobilized recombinant Lys-tagged enzymes, overview [Huang 2010]; 10.41 µmol/min/mg (free recombinant wild-type enzyme) [Huang 2010]; 15.86 µmol/min/mg (immobilized recombinant wild-type enzyme) [Huang 2010]; 18.22 µmol/min/mg (free recombinant Lys9-tagged enzyme) [Huang 2010]; 21.71 µmol/min/mg (free recombinant Lys3-tagged enzyme) [Huang 2010]; 60.73 µmol/min/mg (immobilized recombinant Lys3-tagged enzyme) [Huang 2010]; 76.91 µmol/min/mg (immobilized recombinant Lys9-tagged enzyme) [Huang 2010]
Variants in Geobacillus stearothermophilus: H191L (site-directed mutagenesis, the mutant enzyme shows similar catalytic effciency compared to the wild-type enzyme, with 30% increased Km) [Hwang 2005]; H227L (site-directed mutagenesis, the mutant enzyme shows a 39% decreased catalytic effciency compared to the wild-type enzyme, with a 3.9fold increased Km) [Hwang 2005]; H345L (site-directed mutagenesis, inactive mutant enzyme) [Hwang 2005]; H378L (site-directed mutagenesis, inactive mutant enzyme) [Hwang 2005]; construction of a chimeric enzyme comprising the raw-starch-binding domain of Bacillus sp. strain TS-23 alpha-amylase and the Bacillus stearothermophilus LAPII, the chimeric mutant enzyme binds raw starch, overview [Hua 2005]; D380E (the mutation causes more than 2fold decrease in kcat as compared to the wild type enzyme) [Lin 2008]; D380N (the mutation causes more than 2fold decrease in kcat as compared to the wild type enzyme) [Lin 2008]; D380V (the mutation causes over 5fold decrease in kcat as compared to the wild type enzyme) [Lin 2008]; Y352D (the mutation results in about 3.5fold decrease in specific activity) [Lin 2008]; Y352L (the mutation results in about 3.5fold decrease in specific activity) [Lin 2008]; preparation of C-terminally Lys-tagged aminopeptidase II, with either tri- or nona-lysines, and immobilization of the modified enzymes on carboxylated magnetic particles, method and evaluation of enzyme properties, overview. The carboxylated magnetic particles are prepared by the simple co-precipitation of Fe3+/Fe2+ in aqueous medium and then subsequently modified with adipic acid. The immobilized enzymes, especially BsAPII-Lys9, can be recovered magnetically and used repeatedly, thermal and storage stabilities of the immobilized BsAPII-Lys9 are greatly improved [Huang 2010]
Subunits in Geobacillus stearothermophilus: x * 44500, recombinant His-tagged wild-type and mutant LAPII, SDS-PAGE [Hwang 2005]; x * 61000, recombinant chimeric enzyme, SDS-PAGE [Hua 2005]; x * 44500, recombinant enzyme, SDS-PAGE [Huang 2010]
Molecular weight in Geobacillus stearothermophilus: 44500 Da (x * 44500, recombinant His-tagged wild-type and mutant LAPII, SDS-PAGE) [Hwang 2005]; 61000 Da (x * 61000, recombinant chimeric enzyme, SDS-PAGE) [Hua 2005]; 45000 Da (SDS-PAGE) [Lin 2008]; 44500 Da (x * 44500, recombinant enzyme, SDS-PAGE) [Huang 2010]
pH optimum in Geobacillus stearothermophilus: 8 (assay at) [Hua 2005]; 7.5 [Huang 2010]
pH range in Geobacillus stearothermophilus: 4.5-10.5 (activity range, profiles of free and immobilized recombinant wild-type and mutant enzymes, overview) [Huang 2010]
Temperature optimum in Geobacillus stearothermophilus: 60 °C (assay at) [Hwang 2005, Hua 2005]; 50 °C (assay at) [Huang 2010]
Temperature range in Geobacillus stearothermophilus: 30-70 °C (activity range, profiles of free and immobilized recombinant wild-type and mutant enzymes, overview) [Huang 2010]
pH stability in Geobacillus stearothermophilus: 4.5-10.5 (stability range, profiles of free and immobilized recombinant wild-type and mutant enzymes, overview) [Huang 2010]
Thermal stability in Geobacillus stearothermophilus: 30-70 °C (stability range, profiles of free and immobilized recombinant wild-type and mutant enzymes, overview) [Huang 2010]
Storage in Geobacillus stearothermophilus: 4°C, 30 days, residual activity of free BsAPII, BsAPII-Lys3, and BsAPII-Lys9 is 69.4%, 74.5%, and 71.7%, respectively. Bound enzymes also retain more than 61.2% of the original activity, storage stability of BsAPII, BsAPII-Lys3, and BsAPII-Lys9 reamins unaltered after binding to magnetic particles, overview [Huang 2010]
Cloning in Geobacillus stearothermophilus: sequence comparisons, overexpression of His-tagged wild-type and mutant LAPII in Escherichia coli [Hwang 2005]; expression of the chimeric enzyme comprising the raw-starch-binding domain of Bacillus sp. strain TS-23 alpha-amylase anthe Bacillus stearothermophilus LAPII in Escherichia coli strain M15 [Hua 2005]; expressed in Escherichia coli M15 cells [Lin 2008]; expression of wild-type and modified Lys-tagged enzymes in Escherichia coli strain M15 [Huang 2010]
Purification in Geobacillus stearothermophilus: recombinant His-tagged wild-type and mutant LAPII from Escherichia coli by nickel chelate affinity chromatography [Hwang 2005]; recombinant chimeric enzyme 20.4fold from Escherichia coli strain M15 by an affinity adsorption chromatographic step on a raw starch resin, screening of different elution methods, overview [Hua 2005]; Ni2+-NTA resin chromatography [Lin 2008]; recombinant wild-type and modified Lys-tagged enzymes from Escherichia coli strain M15 [Huang 2010]
Substrates and products in Aeromonas caviae: Arg-Phe + H2O => Arg + Phe [Izawa 1997]; Glu-Phe + H2O => Glu + Phe [Izawa 1997]; Ile-Phe + H2O => Ile + Phe [Izawa 1997]; L-Val-L-Phe + H2O -> L-Val + L-Phe [Izawa 1997]; Leu-beta-naphthylamide + H2O => Leu + beta-naphthylamine [Izawa 1997]; Leu-Phe + H2O => Leu + Phe [Izawa 1997]; Met-beta-naphthylamide + H2O => Met + beta-naphthylamine [Izawa 1997]; Met-Phe + H2O => Met + Phe [Izawa 1997]; effect of adjacent amino acids on specificity [Izawa 1997]; Phe-beta-naphthylamide + H2O => Phe + beta-naphthylamine [Izawa 1997]; Phe-Phe + H2O => Phe + Phe [Izawa 1997]; Val-beta-naphthylamide + H2O => Val + beta-naphthylamine [Izawa 1997]
Metals and ions in Aeromonas caviae: Zn2+ [Izawa 1997]
Inhibitors (-) in Aeromonas caviae: 1,10-phenanthroline (99% inhibition at 1 mM) [Izawa 1997]; bestatin (99% inhibition at 0.05 mM) [Izawa 1997]; Co2+ [Izawa 1997]; Cu2+ [Izawa 1997]; EDTA (10% inhibition at 1 mM) [Izawa 1997]; Mn2+ [Izawa 1997]
KM in Aeromonas caviae: 0.03 mM for Ile-Phe [Izawa 1997]; 0.05 mM for Leu-Phe [Izawa 1997]; 0.07 mM for L-Val-L-Phe [Izawa 1997]; 0.1 mM for Leu-beta-naphthylamide [Izawa 1997]; 0.19 mM for Val-beta-naphthylamide [Izawa 1997]; 0.52 mM for Phe-beta-naphthylamide [Izawa 1997]; 0.96 mM for Met-beta-naphthylamide [Izawa 1997]; 1.1 mM for Met-Phe [Izawa 1997]; 2.1 mM for Phe-Phe [Izawa 1997]; 4.6 mM for Arg-Phe [Izawa 1997]
kcat in Aeromonas caviae: penultimative substituents influence rate of hydrolysis [Izawa 1997]; 0.001 s-1 for Glu-Phe [Izawa 1997]; 0.26 s-1 for Val-beta-naphthylamide [Izawa 1997]; 1.3 s-1 for L-Val-L-Phe [Izawa 1997]; 6 s-1 for Arg-Phe [Izawa 1997]; 6.3 s-1 for Phe-beta-naphthylamide [Izawa 1997]; 8.2 s-1 for Met-beta-naphthylamide [Izawa 1997]; 10 s-1 for Ile-Phe [Izawa 1997]; 22 s-1 for Met-Phe [Izawa 1997]; 38 s-1 for Leu-beta-naphthylamide [Izawa 1997]; 41 s-1 for Leu-Phe [Izawa 1997]; 158 s-1 for Phe-Phe [Izawa 1997]
Specific activity in Aeromonas caviae: 55 µmol/min/mg [Izawa 1997]
Localisation in Aeromonas caviae: extracellular [Izawa 1997]
Subunits in Aeromonas caviae: monomer (1 * 31000, SDS-PAGE) [Izawa 1997]
Molecular weight in Aeromonas caviae: 29500 Da (MALDI-TOF mass spectrometry) [Izawa 1997]; 31000 Da (1 * 31000, SDS-PAGE) [Izawa 1997]
pH optimum in Aeromonas caviae: 8.5 [Izawa 1997]
Temperature optimum in Aeromonas caviae: 50 °C [Izawa 1997]
pH stability in Aeromonas caviae: 8-9 (30 min) [Izawa 1997]
Thermal stability in Aeromonas caviae: 40 °C (below, 30 min) [Izawa 1997]
Application in Aeromonas caviae: nutrition (debittering of casein- and soyprotein-derived peptide solutions) [Izawa 1997]
Substrates and products in Helicobacter pylori: L-Leu-4-nitroanilide + H2O -> L-Leu + 4-nitroaniline [Dong 2005]; L-arginyl 7-amido-4-carbamoylmethylcoumarin + H2O -> L-arginine + 7-amino-4-carbamoylmethylcoumarin [Modak 2016]; L-cysteinyl 7-amido-4-carbamoylmethylcoumarin + H2O -> L-cysteine + 7-amino-4-carbamoylmethylcoumarin [Modak 2016]; L-leucyl 7-amido-4-carbamoylmethylcoumarin + H2O -> L-leucine + 7-amino-4-carbamoylmethylcoumarin [Modak 2016]; L-methionyl 7-amido-4-carbamoylmethylcoumarin + H2O -> L-methionine + 7-amino-4-carbamoylmethylcoumarin [Modak 2016]; substrate specificity of HpM17AP, overview [Modak 2016]
Metals and ions in Helicobacter pylori: Co2+ (highly activating, about 5fold at 1-10 mM) [Dong 2005]; Mg2+ (activates 2.9fold at 1 mM, 3.7fold at 10 mM) [Dong 2005]; Mn2+ (highly activating, 5.6fold at 1-10 mM) [Dong 2005]; Ni2+ (activates 3.5fold at 1 mM, 3.8fold at 10 mM) [Dong 2005]; Mn2+ (required) [Modak 2016]; Na+ (the sodium ion is coordinated by the main-chain carbonyl oxygen atoms of A461, G462, Y465 and three water molecules in an octahedral geometry) [Modak 2016]; Zn2+ (two active-site positively charged zinc ions are coordinated by negatively charged side-chain oxygen atoms of three aspartate residues (D263, D281, D340) and one glutamate residue (E342), the side-chain nitrogen atom of K258 and two water molecules in a distorted octahedral coordination geometry) [Modak 2016]
Inhibitors (-) in Helicobacter pylori: bestatin (inhibits the enzyme activity and cell growth) [Dong 2005]; Ca2+ (78% inhibition at 0.1 mM, 94% inhibition at 1 mM, 96% inhibition at 10 mM) [Dong 2005]; EDTA (97% inhibition at 0.1 mM) [Dong 2005]; no inhibition by PMSF [Dong 2005]; Zn2+ (65% inhibition at 0.1 mM, 78% inhibition at 1 mM, 91% inhibition at 10 mM) [Dong 2005]; bestatin ((2S)-2-[[(2S,3R)-3-amino-2-hydroxy-4-phenylbutanoyl]amino]-4-methylpentanoic acid, inhibits HpM17AP and suppresses Helicobacter pylori growth, enzyme binding structure analysis from the crystal structures of HpM17AP and its complex with bestatin. The position of the D-phenylalanine moiety of the inhibitor with respect to the active-site metal ions, bicarbonate ion and with respect to other M17 aminopeptidases suggests that this residue binds to the S1 subsite of HpM17AP) [Modak 2016]; EDTA [Modak 2016]
Function in Helicobacter pylori: structural basis of catalysis and inhibition of the enzyme, active site of the free enzyme, overview [Modak 2016]; physiological function (the M17 aminopeptidase from the carcinogenic gastric bacterium Helicobacter pylori (HpM17AP) is an important housekeeping enzyme involved in catabolism of endogenous and exogenous peptides. It is implicated in Helicobacter pylori defence against the human innate immune response and in the mechanism of metronidazole resistance) [Modak 2016]
Subunits in Helicobacter pylori: hexamer (6 * 55000, recombinant LAP, SDS-PAGE) [Dong 2005]; the monomeric enzyme is probably not active [Dong 2005]; hexamer (crystal structure) [Modak 2013]; the HpM17AP subunit consists of a single polypeptide chain of 496 residues and comprises a total of 14 alpha-helices and 16 beta-strands, which account for 39% and 15% of the total residues, respectively. Like other M17 aminopeptidases, HpM17AP folds into two domains of a mixed alpha/beta structure connected via a long helix alpha4. The N-terminal domain comprises residues 1 to 155, the connecting helix runs from residue 156 to 182 and the C-terminal domain comprises residues 183 to 496. Residues 97-103 and 147-154 are not included in the model due to poorly defined electron density. Topology of the secondary structure elements, overview [Modak 2016]
Molecular weight in Helicobacter pylori: 55000 Da (6 * 55000, recombinant LAP, SDS-PAGE) [Dong 2005]; 340000 Da (recombinant enzyme, gel filtration) [Dong 2005]; 260000 Da (gel filtration) [Modak 2013]
pH optimum in Helicobacter pylori: 8 (recombinant LAP) [Dong 2005]; 8 (assay at) [Modak 2016]
pH range in Helicobacter pylori: 5.5-10 (pH profile, about 40% of maximal activity at pH 5.5 and pH 10.0, rapid decline of activity at pH 5.0, recombinant enzyme) [Dong 2005]
Temperature optimum in Helicobacter pylori: 45 °C (recombinant LAP) [Dong 2005]; 37 °C (assay at) [Modak 2016]
Temperature range in Helicobacter pylori: 15-100 °C (temperature profile, about 60% of maximal activity at 15°C and 100°C, recombinant enzyme) [Dong 2005]
Crystal structure in Helicobacter pylori: LAP in complex with bestatin is crystallized to 2.8 A resolution using the hanging-drop vapour-diffusion method [Modak 2013]; purified enzyme free and in complex with inhibitor bestatin, enzyme bound with Zn2+ and Na+, hanging drop vapour-diffusion method, mixing of 0.002 ml of 11.2 mg/ml protein solution with 0.002 ml of reservoir solution containing 11% w/v PEG 3350 and 100 mM sodium formate, pH 7.0, and equilibration against reservoir solution, crystals of HpM17AP-bestatin complex are obtained by using 5.6 mg/ml protein, 1 mM bestatin and the reservoir solution containing 12% w/v PEG 2000 and 100 mM sodium formate, pH 7.0, 19°C, X-ray diffraction structure determination and analysis at 1.9-2.0 A resolution, molecular replacement using the structure of LAP from Pseudomonas putida (PDB ID 3h8g) as a search model [Modak 2016]
Cloning in Helicobacter pylori: gene LAP, DNA and amino acid sequence determination and analysis, functional expression of His-tagged enzyme in Escherichia coli [Dong 2005]; expressed in Escherichia coli as a His-tagged fusion protein [Modak 2013]
Purification in Helicobacter pylori: using Ni-NTA chromatography [Modak 2013]
Application in Helicobacter pylori: pharmacology (the enzyme is a target for development of anti-Helicobacter pylori agents) [Dong 2005]
Substrates and products in Streptomyces septatus: L-Ala-p-nitroanilide + H2O -> L-Ala + p-nitroaniline (1% activity compared to L-Leu-p-nitroanilide) [Arima 2006]; L-Arg-p-nitroanilide + H2O -> L-Arg + p-nitroaniline (3% activity compared to L-Leu-p-nitroanilide) [Arima 2006]; L-cystinyl-p-nitroanilide + H2O -> L-cystine + p-nitroaniline (10% activity compared to L-Leu-p-nitroanilide) [Arima 2006]; L-Leu-p-nitroanilide + H2O -> L-Leu + p-nitroaniline (100% activity) [Arima 2006]; L-Lys-p-nitroanilide + H2O -> L-Lys + p-nitroaniline (24% activity compared to L-Leu-p-nitroanilide) [Arima 2006]; L-Phe-p-nitroanilide + H2O -> L-Phe + p-nitroaniline (23% activity compared to L-Leu-p-nitroanilide) [Arima 2006]
KM in Streptomyces septatus: 0.056 mM for L-cystinyl-p-nitroanilide (mutant enzyme D198I/F221W, at pH 8.0 and 37°C) [Arima 2006]; 0.11 mM for L-cystinyl-p-nitroanilide (wild type enzyme, at pH 8.0 and 37°C) [Arima 2006]; 0.57 mM for L-Leu-p-nitroanilide (wild type enzyme, at pH 8.0 and 37°C) [Arima 2006]; 1 mM for L-Arg-p-nitroanilide (wild type enzyme, at pH 8.0 and 37°C) [Arima 2006]; 1.15 mM for L-Leu-p-nitroanilide (mutant enzyme D198F/F221I, at pH 8.0 and 37°C) [Arima 2006]; 7.51 mM for L-Arg-p-nitroanilide (mutant enzyme D198P/F221E, at pH 8.0 and 37°C) [Arima 2006]
kcat in Streptomyces septatus: 1.26 s-1 for L-Arg-p-nitroanilide (wild type enzyme, at pH 8.0 and 37°C) [Arima 2006]; 3.71 s-1 for L-cystinyl-p-nitroanilide (wild type enzyme, at pH 8.0 and 37°C) [Arima 2006]; 41.3 s-1 for L-Leu-p-nitroanilide (wild type enzyme, at pH 8.0 and 37°C) [Arima 2006]; 46.7 s-1 for L-cystinyl-p-nitroanilide (mutant enzyme D198I/F221W, at pH 8.0 and 37°C) [Arima 2006]; 82 s-1 for L-Arg-p-nitroanilide (mutant enzyme D198P/F221E, at pH 8.0 and 37°C) [Arima 2006]; 128 s-1 for L-Leu-p-nitroanilide (mutant enzyme D198F/F221I, at pH 8.0 and 37°C) [Arima 2006]
Specific activity in Streptomyces septatus: 22 µmol/min/mg (mutant enzyme D198M/F221W, using L-Leu-p-nitroanilide as a substrate) [Arima 2006]; 68 µmol/min/mg (wild type enzyme, using L-Leu-p-nitroanilide as a substrate) [Arima 2006]
Variants in Streptomyces septatus: D198A/F221T (decreased activity towards L-Leu-p-nitroanilide, highest activity towards L-Phe-p-nitroanilide) [Arima 2006]; D198F/F221D (decreased activity towards L-Leu-p-nitroanilide, highest activity towards L-Arg-p-nitroanilide) [Arima 2006]; D198H/F221N (decreased activity towards L-Leu-p-nitroanilide, highest activity towards L-Phe-p-nitroanilide) [Arima 2006]; D198I/F221W (decreased activity towards L-Leu-p-nitroanilide, highest activity towards L-cystinyl-p-nitroanilide) [Arima 2006]; D198L/F221E (decreased activity towards L-Leu-p-nitroanilide, highest activity towards L-Arg-p-nitroanilide) [Arima 2006]; D198L/F221M (decreased activity towards L-Leu-p-nitroanilide, highest activity towards L-Phe-p-nitroanilide) [Arima 2006]; D198L/F221T (decreased activity towards L-Leu-p-nitroanilide, highest activity towards L-Phe-p-nitroanilide) [Arima 2006]; D198L/F221W (decreased activity towards L-Leu-p-nitroanilide, highest activity towards L-cystinyl-p-nitroanilide) [Arima 2006]; D198M/F221A (decreased activity towards L-Leu-p-nitroanilide, highest activity towards L-Phe-p-nitroanilide) [Arima 2006]; D198M/F221G (decreased activity towards L-Leu-p-nitroanilide, highest activity towards L-Phe-p-nitroanilide) [Arima 2006]; D198M/F221V (decreased activity towards L-Leu-p-nitroanilide, highest activity towards L-Phe-p-nitroanilide) [Arima 2006]; D198M/F221W (highest activity towards L-Leu-p-nitroanilide like the wild type enzyme) [Arima 2006]; D198P/F221E (decreased activity towards L-Leu-p-nitroanilide, highest activity towards L-Arg-p-nitroanilide) [Arima 2006]; D198S/F221E (decreased activity towards L-Leu-p-nitroanilide, highest activity towards L-Arg-p-nitroanilide) [Arima 2006]; D198S/F221N (decreased activity towards L-Leu-p-nitroanilide, highest activity towards L-Phe-p-nitroanilide) [Arima 2006]; D198V/F221D (decreased activity towards L-Leu-p-nitroanilide, highest activity towards L-Lys-p-nitroanilide) [Arima 2006]; D198V/F221N (decreased activity towards L-Leu-p-nitroanilide, highest activity towards L-Phe-p-nitroanilide) [Arima 2006]; D198W/F221D (decreased activity towards L-Leu-p-nitroanilide, highest activity towards L-Arg-p-nitroanilide) [Arima 2006]
Cloning in Streptomyces septatus: expressed in Escherichia coli BL21(DE3) cells [Arima 2006]
Substrates and products in Geobacillus kaustophilus: L-Leu-4-nitroanilide + H2O -> L-Leu + 4-nitroaniline [Chi 2004]; L-Cys-4-nitroanilide + H2O -> L-Cys + 4-nitroaniline [Lin 2004]; L-Leu-4-nitroanilide + H2O -> L-Leu + 4-nitroaniline (preferred substrate) [Lin 2004]
Inhibitors (-) in Geobacillus kaustophilus: H2O2 (the enzyme is sensitive against oxidative damage by H2O2) [Chi 2004]
KM in Geobacillus kaustophilus: kinetics of wild-type and methionine mutant enzymes, overview [Chi 2004]; 2.1 mM for L-Leu-4-nitroanilide (pH 8.0, 55°C, recombinant wild-type enzyme) [Chi 2004]
kcat in Geobacillus kaustophilus: 6.31 s-1 for L-Leu-4-nitroanilide (pH 8.0, 55°C, recombinant wild-type enzyme) [Chi 2004]
Specific activity in Geobacillus kaustophilus: 91.6 µmol/min/mg (purified recombinant wild-type enzyme) [Chi 2004]
Variants in Geobacillus kaustophilus: M224L (site-directed mutagenesis, the mutant enzyme shows similar oxidative stability with H2O2 as the wild-type enzyme) [Chi 2004]; M282L (site-directed mutagenesis, the mutant enzyme shows over 43% reduced activity compared to the wild-type enzyme) [Chi 2004]; M285L (site-directed mutagenesis, the mutant enzyme shows over 43% reduced activity compared to the wild-type enzyme) [Chi 2004]; M289L (site-directed mutagenesis, the mutant enzyme shows over 43% reduced activity compared to the wild-type enzyme) [Chi 2004]; M299L (site-directed mutagenesis, the mutant enzyme shows increased oxidative stability with H2O2 compared to the wild-type enzyme) [Chi 2004]; M321L (site-directed mutagenesis, the mutant enzyme shows over 43% reduced activity and reduced oxidative stability with H2O2 compared to the wild-type enzyme) [Chi 2004]; M400L (site-directed mutagenesis, the mutant enzyme shows 191% increased activity and increased catalytic efficiency compared to the wild-type enzyme) [Chi 2004]; M426L (site-directed mutagenesis, the mutant enzyme shows 79% increased activity and increased catalytic efficiency compared to the wild-type enzyme) [Chi 2004]; M445L (site-directed mutagenesis, the mutant enzyme shows 313% increased activity and increased catalytic efficiency compared to the wild-type enzyme) [Chi 2004]; M485L (site-directed mutagenesis, the mutant enzyme shows 103% increased activity and increased catalytic efficiency compared to the wild-type enzyme) [Chi 2004]
pH optimum in Geobacillus kaustophilus: 8 (assay at) [Chi 2004]; 8 [Lin 2004]
Temperature optimum in Geobacillus kaustophilus: 55 °C (assay at) [Chi 2004]; 65 °C [Lin 2004]
Thermal stability in Geobacillus kaustophilus: 60 °C (32 min, 50% remaining activity) [Lin 2004]
Oxidation stability in Geobacillus kaustophilus: the enzyme is sensitive against oxidative damage by H2O2 [Chi 2004]
Cloning in Geobacillus kaustophilus: expression of His-tagged wild-type and mutant enzymes in Escherichia coli strain M15 [Chi 2004]; gene lap from genomic library, DNA and amino acid sequence determination and analysis, phylogenetic analysis, expression of His-tagged enzyme in Escherichia coli [Lin 2004]
Purification in Geobacillus kaustophilus: recombinant His-tagged wild-type and mutant enzymes from Escherichia coli strain M15 by nickel affinity chromatography [Chi 2004]; recombinant His-tagged enzyme from Escherichia coli by nickel affinity chromatography [Lin 2004]
Substrates and products in Treponema denticola: Cys-Gly + H2O -> L-Cys + Gly (preferred substrate) [Chu 2008]; glutathione + H2O -> ? (the enzyme is involved in turnover of glutathione) [Chu 2008]; L-Leu-p-nitroanilide + H2O -> L-Leu + p-nitroaniline [Chu 2008]; no activity towards Asp-Gly, Glu-Cys-Gly, and L-Cys [Chu 2008]
Metals and ions in Treponema denticola: Co2+ (580% relative activity in the presence of 2.0 mM Co2+) [Chu 2008]; Mg2+ (258% relative activity in the presence of 2.0 mM Mg2+) [Chu 2008]; Mn2+ (510% relative activity in the presence of 2.0 mM Mn2+) [Chu 2008]; not stimulated by Zn2+ or Ca2+ [Chu 2008]
Inhibitors (-) in Treponema denticola: Ca2+ (22% residual activity in the presence of 2.0 mM Ca2+) [Chu 2008]; EDTA (2% residual activity in the presence of 0.2 mM EDTA) [Chu 2008]; Zn2+ (23% residual activity in the presence of 2.0 mM Zn2+) [Chu 2008]
KM in Treponema denticola: 0.39 mM for Cys-Gly (recombinant enzyme, at pH 8.0) [Chu 2008]; 0.44 mM for Cys-Gly (recombinant enzyme, at pH 7.3) [Chu 2008]; 0.48 mM for Cys-Gly (native enzyme, at pH 7.3) [Chu 2008]; 1.72 mM for L-Leu-p-nitroanilide (recombinant enzyme, at pH 7.3) [Chu 2008]; 1.79 mM for L-Leu-p-nitroanilide (recombinant enzyme, at pH 8.0) [Chu 2008]
kcat in Treponema denticola: 30 s-1 for L-Leu-p-nitroanilide (recombinant enzyme, at pH 7.3) [Chu 2008]; 41.7 s-1 for L-Leu-p-nitroanilide (recombinant enzyme, at pH 8.0) [Chu 2008]; 43.3 s-1 for Cys-Gly (recombinant enzyme, at pH 8.0) [Chu 2008]; 46.7 s-1 for Cys-Gly (native enzyme, at pH 7.3) [Chu 2008]; 60 s-1 for Cys-Gly (recombinant enzyme, at pH 7.3) [Chu 2008]
Molecular weight in Treponema denticola: 52000 Da (SDS-PAGE) [Chu 2008]
pH optimum in Treponema denticola: 7.3 (the activity of CGase for Cys-Gly is optimum at pH 7.3) [Chu 2008]; 8 (the activity of CGase for L-Leu-p-nitroanilide is optimum at pH 8.0) [Chu 2008]
pH stability in Treponema denticola: 7.3-8 (the amidolytic activity of the enzyme toward Cys-Gly is maximal at pH 7.3/7.4 and declines fairly rapidly at higher or lower pH conditions, the activity of the enzyme with L-Leu-p-nitroanilide is not as sensitive to increases or decreases in pH) [Chu 2008]
Cloning in Treponema denticola: expressed in Escherichia coli [Chu 2008]
Purification in Treponema denticola: ammonium sulfate precipitation, ultrafiltration, and Sepharose Q column chromatography [Chu 2008]
Natural substrates and products in Brevibacterium linens: aminopeptidases are involved in peptides processing and degradation, and are important in uptake of nutrients, regulation, overview [Jankiewicz 2003]
Substrates and products in Brevibacterium linens: L-Leu-4-nitroanilide + H2O -> L-Leu + 4-nitroaniline [Fernandez 2000]
Metals and ions in Brevibacterium linens: Co2+ (activates) [Fernandez 2000]; API and APII are metallopeptidases [Fernandez 2000]; Ni2+ (activates) [Fernandez 2000]
Inhibitors (-) in Brevibacterium linens: 1,10-phenanthroline (strong inhibition) [Fernandez 2000]; Ca2+ [Fernandez 2000]; Cu2+ [Fernandez 2000]; cysteine (strong inhibition) [Fernandez 2000]; EDTA (strong inhibition) [Fernandez 2000]; Fe2+ [Fernandez 2000]
KM in Brevibacterium linens: 0.25 mM for L-Leu-4-nitroanilide (pH 8.0, 37°C, APII) [Fernandez 2000]; 1 mM for L-Leu-4-nitroanilide (pH 8.5, 45°C, API) [Fernandez 2000]
Localisation in Brevibacterium linens: intracellular [Fernandez 2000]
Subunits in Brevibacterium linens: dodecamer (12 * 18000) [Jankiewicz 2003]; oligomer (x * 14000, API, SDS-PAGE, x * 18000, APII, SDS-PAGE) [Fernandez 2000]
Molecular weight in Brevibacterium linens: 18000 Da (12 * 18000) [Jankiewicz 2003]; 14000 Da (x * 14000, API, SDS-PAGE, x * 18000, APII, SDS-PAGE) [Fernandez 2000]; 18000 Da (x * 14000, API, SDS-PAGE, x * 18000, APII, SDS-PAGE) [Fernandez 2000]; 80000 Da (API, gel filtration) [Fernandez 2000]; 220000 Da (APII, gel filtration) [Fernandez 2000]
pH optimum in Brevibacterium linens: 8 (APII) [Fernandez 2000]; 8.5 (API) [Fernandez 2000]
Temperature optimum in Brevibacterium linens: 37 °C (APII) [Fernandez 2000]; 45 °C (API) [Fernandez 2000]
Purification in Brevibacterium linens: native API and APII to homogeneity by hydrophobic interaction and ion exchange chromatography, and gel filtration [Fernandez 2000]

Enzyme: EC 3.4.11.10: bacterial leucyl aminopeptidase.
Protein in Geobacillus stearothermophilus: P24828 [Hwang 2005]; studied in [Hua 2005, Lin 2008, Huang 2010]
Names used in Geobacillus stearothermophilus: aminopeptidase II [Hwang 2005, Lin 2008, Huang 2010]; AP-II [Hwang 2005, Lin 2008]; LAPII [Hwang 2005, Huang 2010]; leucine aminopeptidase II [Hwang 2005, Hua 2005]; LAP [Hua 2005]; APII [Huang 2010]
Protein in Aeromonas caviae: studied in [Izawa 1997]
Protein in Helicobacter pylori: gene LAP [Dong 2005]; studied in [Modak 2013]; pepA (O25294) (i.e. Campylobacter pylori) [Modak 2016]
Names used in Helicobacter pylori: LAP [Dong 2005, Modak 2013]; Leucyl aminopeptidase [Dong 2005, Modak 2013]; bacterial M17 aminopeptidase [Modak 2016]; HpM17AP [Modak 2016]; M17 aminopeptidase [Modak 2016]; PepA [Modak 2016]
Protein in Streptomyces septatus: studied in [Arima 2006]
Names used in Streptomyces septatus: SSAP [Arima 2006]; TH-2 [Arima 2006]
Protein in Geobacillus kaustophilus: studied in [Chi 2004, Lin 2004]
Names used in Geobacillus kaustophilus: LAP [Chi 2004, Lin 2004]; leucine aminopeptidase [Chi 2004]; bacterial leucine aminopeptidase [Lin 2004]; thermostable leucine aminopeptidase [Lin 2004]
Protein in Treponema denticola: strain ATCC 35404 [Chu 2008]
Names used in Treponema denticola: CGase (the protein is a member of the family of metalloproteases called M17 leucine aminopeptidases) [Chu 2008]; cysteinylglycinase [Chu 2008]; Leucyl aminopeptidase [Chu 2008]
Protein in Brevibacterium linens: studied in [Jankiewicz 2003, Fernandez 2000]
Names used in Brevibacterium linens: bacterial leucine aminopeptidase [Jankiewicz 2003]; API [Fernandez 2000]; APII [Fernandez 2000]

References:
[Izawa 1997] Izawa, N.; Ishikawa, S.; Tanokura, T.; Ohta, K.; Hayashi, K. Purification and characterization of Aeromonas caviae aminopeptidase possessing dibittering activity. (1997), J. Agric. Food Chem., 45, 4897-4902.
[Jankiewicz 2003] Jankiewicz, U.; Bielawski, W. The properties and functions of bacterial aminopeptidases (2003), Acta Microbiol. Pol., 52, 217-231.
[Chi 2004] Chi, M.C.; Chou, W.M.; Wang, C.H.; Chen, W.; Hsu, W.H.; Lin, L.L. Generating oxidation-resistant variants of Bacillus kaustophilus leucine aminopeptidase by substitution of the critical methionine residues with leucine (2004), Antonie van Leeuwenhoek, 86, 355-362.
[Hwang 2005] Hwang, G.Y.; Kuo, L.Y.; Tsai, M.R.; Yang, S.L.; Lin, L.L. Histidines 345 and 378 of Bacillus stearothermophilus leucine aminopeptidase II are essential for the catalytic activity of the enzyme (2005), Antonie van Leeuwenhoek, 87, 355-359.
[Lin 2004] Lin, L.L.; Hsu, W.H.; Wu, C.P.; Chi, M.C.; Chou, W.M.; Hu, H.Y. A thermostable leucine aminopeptidase from Bacillus kaustophilus CCRC 11223 (2004), Extremophiles, 8, 79-87.
[Fernandez 2000] Fernandez, J.; Mohedano, A.F.; Gaya, P.; Medina, M.; Nunez, M. Purification and properties of two intracellular aminopeptidases produced by Brevibacterium linens SR3 (2000), Int. Dairy J., 10, 241-248.
[Dong 2005] Dong, L.; Cheng, N.; Wang, M.W.; Zhang, J.; Shu, C.; Zhu, D.X. The leucyl aminopeptidase from Helicobacter pylori is an allosteric enzyme (2005), Microbiology, 151, 2017-2023.
[Hua 2005] Hua, Y.W.; Chi, M.C.; Lo, H.F.; Kuo, L.Y.; Ku, K.L.; Lin, L.L. Adsorption-elution purification of chimeric Bacillus stearothermophilus leucine aminopeptidase II with raw-starch-binding activity (2005), World J. Microbiol. Biotechnol., 21, 689-694.
[Arima 2006] Arima, J.; Uesugi, Y.; Iwabuchi, M.; Hatanaka, T. Change in substrate preference of Streptomyces aminopeptidase through modification of the environment around the substrate binding site (2006), Appl. Environ. Microbiol., 72, 7962-7967.
[Chu 2008] Chu, L.; Lai, Y.; Xu, X.; Eddy, S.; Yang, S.; Song, L.; Kolodrubetz, D. A 52-kDa leucyl aminopeptidase from Treponema denticola is a cysteinylglycinase that mediates the second step of glutathione metabolism (2008), J. Biol. Chem., 283, 19351-19358.
[Lin 2008] Lin, L.L.; Chen, Y.P.; Yang, J.C.; Hua, Y.W.; Wang, W.C.; Kuo, L.Y. Significance of the conserved Tyr352 and Asp380 residues in the catalytic activity of Bacillus stearothermophilus aminopeptidase II as evaluated by site-directed mutagenesis (2008), Protein J., 27, 215-222.
[Huang 2010] Huang, C.L.; Cheng, W.C.; Yang, J.C.; Chi, M.C.; Chen, J.H.; Lin, H.P.; Lin, L.L. Preparation of carboxylated magnetic particles for the efficient immobilization of C-terminally lysine-tagged Bacillus stearothermophilus aminopeptidase II (2010), J. Ind. Microbiol. Biotechnol., 37, 717-735.
[Modak 2013] Modak, J.K.; Roujeinikova, A. Cloning, purification and preliminary crystallographic analysis of the Helicobacter pylori leucyl aminopeptidase-bestatin complex (2013), Acta Crystallogr. Sect. F, 69, 1011-1014.
[Modak 2016] Modak, J.K.; Rut, W.; Wijeyewickrema, L.C.; Pike, R.N.; Drag, M.; Roujeinikova, A. Structural basis for substrate specificity of Helicobacter pylori M17 aminopeptidase (2016), Biochimie, 121, 60-71 .